Pathway: L-proline biosynthesis
Organism: Trichodesmium erythraeum (strain IMS101)

Class: Amino-acid biosynthesis

Sub-pathway: L-glutamate 5-semialdehyde from L-glutamate
Step 2 of 2: Gamma-glutamyl phosphate reductase, gene proA (Tery_2275), UniProt Q112S1, EC 1.2.1.41
  L-glutamate 5-semialdehyde + phosphate + NADP(+) = L-glutamyl 5-phosphate + NADPH + H(+) [RHEA:19541]
  Location: Cytoplasm
  Function: Catalyzes the NADPH-dependent reduction of L-glutamate 5-phosphate into L-glutamate 5-semialdehyde and phosphate. The product spontaneously undergoes cyclization to form 1-pyrroline-5-carboxylate.
  Evidence for the pathway: by sequence model
